beta-Alanyl-L-lysine (cpd03168) in ModelSEED biochemistry

formula C9H20N3O3, charge 1, mass 218.0; SMILES [NH3+]CCCC[C@H](NC(=O)CC[NH3+])C(=O)[O-]; InChIKey PLDCWKCPEXNWJH-ZETCQYMHSA-O

Synonyms: (2S)-6-azaniumyl-2-(3-azaniumylpropanamido)hexanoate; beta-Ala-L-Lys; betaAla-Lys

KEGG C05341; ChEBI 143161

Formed in:
- ATP + L-Lysine + beta-Alanine <=> PPi + AMP + H+ + beta-Alanyl-L-lysine (rxn00659, EC 6.3.2.11)
- ATP + L-Lysine + beta-Alanine <=> ADP + Phosphate + H+ + beta-Alanyl-L-lysine (rxn39275)
Consumed in:
- H2O + beta-Alanyl-L-lysine <=> L-Lysine + beta-Alanine (rxn00660, EC 3.4.13.4)